nucleoside-diphosphate kinase
Rhea reaction RHEA:27686

Enzyme classification: EC 2.7.4.6, nucleoside-diphosphate kinase
Equation: GDP + ATP = GTP + ADP
Participants:
- GDP [GDP(3−)]: CHEBI:58189; formula C10H12N5O11P2, charge -3; SMILES Nc1nc2c(ncn2[C@@H]2O[C@H](COP(=O)([O-])OP(=O)([O-])[O-])[C@@H](O)[C@H]2O)c(=O)[nH]1
- ATP [ATP(4−)]: CHEBI:30616; formula C10H12N5O13P3, charge -4; SMILES Nc1ncnc2c1ncn2[C@@H]1O[C@H](COP(=O)([O-])OP(=O)([O-])OP(=O)([O-])[O-])[C@@H](O)[C@H]1O
- GTP [GTP(4−)]: CHEBI:37565; formula C10H12N5O14P3, charge -4; SMILES Nc1nc2c(ncn2[C@@H]2O[C@H](COP(=O)([O-])OP(=O)([O-])OP(=O)([O-])[O-])[C@@H](O)[C@H]2O)c(=O)[nH]1
- ADP [ADP(3−)]: CHEBI:456216; formula C10H12N5O10P2, charge -3; SMILES Nc1ncnc2c1ncn2[C@@H]1O[C@H](COP(=O)([O-])OP(=O)([O-])[O-])[C@@H](O)[C@H]1O
Reaction SMILES (left to right): NC1=NC2=C(N=CN2[C@@H]2O[C@H](COP(=O)([O-])OP(=O)([O-])[O-])[C@@H](O)[C@H]2O)C(=O)N1.NC1=NC=NC2=C1N=CN2[C@@H]1O[C@H](COP(=O)([O-])OP(=O)([O-])OP(=O)([O-])[O-])[C@@H](O)[C@H]1O>>NC1=NC2=C(N=CN2[C@@H]2O[C@H](COP(=O)([O-])OP(=O)([O-])OP(=O)([O-])[O-])[C@@H](O)[C@H]2O)C(=O)N1.NC1=NC=NC2=C1N=CN2[C@@H]1O[C@H](COP(=O)([O-])OP(=O)([O-])[O-])[C@@H](O)[C@H]1O
Status: approved, chemically balanced.
Cross-references: EcoCyc GDPKIN-RXN; MetaCyc GDPKIN-RXN; KEGG R00330
Specific form of: a ribonucleoside 5'-diphosphate + ATP = a ribonucleoside 5'-triphosphate + ADP (RHEA:18113); a ribonucleoside 5'-diphosphate + GTP = a ribonucleoside 5'-triphosphate + GDP (RHEA:79879)

Enzymes curated in Swiss-Prot (51 proteins, 28 organisms):
- Bos taurus (Bovine): AK1, Adenylate kinase isoenzyme 1 (P00570; by similarity); NME1, Nucleoside diphosphate kinase A (P52175; physiological direction left-to-right; experimental; PMID:9760230); AK4, Adenylate kinase 4, mitochondrial (Q0VCP1; by similarity); NME2, Nucleoside diphosphate kinase B (Q3T0Q4; physiological direction left-to-right; experimental; PMID:12486123)
- Columba livia (Rock dove): NME4, Nucleoside diphosphate kinase D, mitochondrial (P87355; physiological direction left-to-right; experimental; PMID:9305928)
- Homo sapiens (Human): NME4, Nucleoside diphosphate kinase D, mitochondrial (O00746; physiological direction left-to-right; experimental; PMID:10799505); AK1, Adenylate kinase isoenzyme 1 (P00568; experimental; PMID:23416111); NME1, Nucleoside diphosphate kinase A (P15531; physiological direction left-to-right; experimental; PMID:8810265, PMID:9038158); NME2, Nucleoside diphosphate kinase B (P22392; physiological direction left-to-right; by similarity); AK4, Adenylate kinase 4, mitochondrial (P27144; experimental; PMID:23416111); NME3, Nucleoside diphosphate kinase C (Q13232; physiological direction left-to-right; experimental; PMID:39337255); AK9, Adenylate kinase 9 (Q5TCS8; experimental; PMID:23416111)
- Mus musculus (Mouse): Ak9, Adenylate kinase 9 (G3UYQ4; by similarity); Nme1, Nucleoside diphosphate kinase A (P15532; physiological direction left-to-right; experimental; PMID:37672589); Nme2, Nucleoside diphosphate kinase B (Q01768; physiological direction left-to-right; experimental; PMID:1325378); Ak1, Adenylate kinase isoenzyme 1 (Q9R0Y5; by similarity); Ak4, Adenylate kinase 4, mitochondrial (Q9WUR9; by similarity); Nme4, Nucleoside diphosphate kinase D, mitochondrial (Q9WV84; physiological direction left-to-right; by similarity); Nme3, Nucleoside diphosphate kinase C (Q9WV85; physiological direction right-to-left; by similarity)
- Rattus norvegicus (Rat): Nme2, Nucleoside diphosphate kinase B (P19804; physiological direction left-to-right; experimental; PMID:2832402); Ak1, Adenylate kinase isoenzyme 1 (P39069; by similarity); Nme1, Nucleoside diphosphate kinase A (Q05982; physiological direction left-to-right; experimental; PMID:7665595); Ak4, Adenylate kinase 4, mitochondrial (Q9WUS0; by similarity)
- Schistosoma mansoni (Blood fluke): Smp_092750, Nucleoside diphosphate kinase (A0A3Q0KJ78; experimental; PMID:31103556)
- Canis lupus familiaris (Dog) (Canis familiaris): NME2, Nucleoside diphosphate kinase B (Q50KA8; physiological direction left-to-right; by similarity); NME1, Nucleoside diphosphate kinase A (Q50KA9; physiological direction left-to-right; by similarity)
- Cyprinus carpio (Common carp): ak1, Adenylate kinase isoenzyme 1 (P12115; by similarity)
- Danio rerio (Zebrafish) (Brachydanio rerio): nme3, Nucleoside diphosphate kinase C (Q9PTF3; physiological direction right-to-left; by similarity)
- Gallus gallus (Chicken): AK1, Adenylate kinase isoenzyme 1 (P05081; by similarity)
- Macruronus magellanicus (Patagonian grenadier) (Macruronus novaezelandiae magellanicus): nme2, Nucleoside diphosphate kinase B (P85292; physiological direction left-to-right; by similarity)
- Macruronus novaezelandiae (Blue grenadier) (Macruronus novaezelandiae novaezelandiae): nme2, Nucleoside diphosphate kinase B (P85291; physiological direction left-to-right; by similarity)
- Merluccius australis australis (Austral hake): nme2, Nucleoside diphosphate kinase B (P85288; physiological direction left-to-right; by similarity)
- Merluccius bilinearis (Silver hake): nme2, Nucleoside diphosphate kinase B (P85290; physiological direction left-to-right; by similarity)
- Merluccius capensis (Shallow-water Cape hake) (Gadus merluccius): nme2, Nucleoside diphosphate kinase B (P85281; physiological direction left-to-right; by similarity)
- Merluccius gayi (South Pacific hake) (Merluccius gayi peruanus): nme2, Nucleoside diphosphate kinase B (P85286; physiological direction left-to-right; by similarity)
- Merluccius hubbsi (Argentine hake) (Merluccius gayi hubbsi): nme2, Nucleoside diphosphate kinase B (P85285; physiological direction left-to-right; by similarity)
- Merluccius merluccius (European hake): nme2, Nucleoside diphosphate kinase B (P85280; physiological direction left-to-right; by similarity)
- Merluccius paradoxus (Deep-water Cape hake) (Merluccius capensis paradoxus): nme2, Nucleoside diphosphate kinase B (P85284; physiological direction left-to-right; by similarity)
- Merluccius polli (Benguela hake) (Merluccius cadenati): nme2, Nucleoside diphosphate kinase B (P85283; physiological direction left-to-right; by similarity)
- Merluccius polylepis (Southern hake) (Merluccius australis polylepis): nme2, Nucleoside diphosphate kinase B (P85287; physiological direction left-to-right; by similarity)
- Merluccius productus (North Pacific hake) (Merlangus productus): nme2, Nucleoside diphosphate kinase B (P85289; physiological direction left-to-right; by similarity)
- Merluccius senegalensis (Senegalese hake) (Merluccius merluccius senegalensis): nme2, Nucleoside diphosphate kinase B (P85282; physiological direction left-to-right; by similarity)
- Mesocricetus auratus (Golden hamster): Ak1, Adenylate kinase isoenzyme 1 (P86195; by similarity)
- Oryctolagus cuniculus (Rabbit): AK1, Adenylate kinase isoenzyme 1 (P00569; by similarity)
- Pongo abelii (Sumatran orangutan) (Pongo pygmaeus abelii): AK4, Adenylate kinase 4, mitochondrial (Q5R421; by similarity); NME1, Nucleoside diphosphate kinase A (Q5RC56; physiological direction left-to-right; by similarity); NME2, Nucleoside diphosphate kinase B (Q5RFH3; physiological direction left-to-right; by similarity)
- Sus scrofa (Pig): AK1, Adenylate kinase isoenzyme 1 (P00571; by similarity); NME2, Nucleoside diphosphate kinase B (Q2EN76; physiological direction left-to-right; by similarity)
- Xenopus laevis (African clawed frog): nme3.S, Nucleoside diphosphate kinase C-A (A2VD68; physiological direction right-to-left; by similarity); nme3.L, Nucleoside diphosphate kinase C-B (Q66KP0; physiological direction right-to-left; by similarity)

Literature: PMID:33089641, PMID:1659321, PMID:23416111
